Regulon: SdaR regulon
Species: Photobacterium profundum SS9
Database: RegPrecise 3
Biological process: Glycerate utilization
Effector: D-glycerate
Regulator family: SdaR
Regulator locus tag: PBPRA3188
Regulog: SdaR - Vibrionales
Regulator type: Transcription factor
Regulation mode: activator
Size: 2 genes in 1 operons
Method: comparative genomics reconstruction; positions are relative to the first gene's start codon

Regulated operons:
Operon grtP-garK
  Site: GATTGTGCAAATGCACAATT at -171 (score 6.7)
  grtP (PBPRA3189): D-glycerate transporter, GntP family
  garK (PBPRA3190): Glycerate kinase (EC 2.7.1.31)
